EC 4.2.1.103: cyclohexyl-isocyanide hydratase

Reaction catalysed:
- N-cyclohexylformamide = cyclohexyl isocyanide + H2O
Other names: isonitrile hydratase
Comments:
- The enzyme from Pseudomonas putida strain N19-2 can also catalyze the hydration of other isonitriles to the corresponding N-substituted formamides.
- The enzyme has no metal requirements.
Class: Lyases (EC 4.-.-.-) > Carbon-oxygen lyases (EC 4.2.-.-) > Hydro-lyases (EC 4.2.1.-)
Rhea reactions: N-cyclohexylformamide = cyclohexyl isocyanide + H2O (RHEA:18197)

Swiss-Prot proteins (1 in 1 organisms):
- Pseudomonas putida (Arthrobacter siderocapsulatus): inhA (Q8G9F9)
